RPA1: pathway-derived functional interactions
Reactome functional interaction network. Organism: Homo sapiens.

RPA1 acts on [activation, same complex, shared input] FAAP100, FANCA, FANCB, FANCC, FANCD2, FANCE, FANCF, FANCG, FANCI, FANCL, HSF1, MCM2, NBN, POLA1, POLA2, PRIM1, PRIM2, UBE2T.
RPA1 acts on [activation] HES1, MDM2, POLE, POLE2, POLE3, POLE4.
RPA1 acts on [catalysis, same complex, shared input] HUS1, ISG15, RAD1, RAD9A, RAD9B.
RPA1 acts on [catalysis, shared input] UBA7.
RPA1 acts on [catalysis] TP53.
RPA1 acts on and is acted on by [activation, catalysis, same complex, shared input] RPS27A, UBA52, UBB, UBC.
RPA1 acts on and is inhibited (-) by [activation, inhibition] HSBP1.
RPA1 is acted on by [activation, same complex, shared input] ATR, CDK4.
RPA1 is acted on by [activation] MND1, PCLAF, PSMC3IP, RAD51C, TEX15, YWHAZ.
RPA1 is acted on by [catalysis, same complex, shared input] ERCC1, ERCC4, EXO1, LIG1, PCNA, POLD1, POLD2, POLD3, POLD4.
RPA1 is acted on by [catalysis, shared input] MLH1, MSH2, MSH3, MSH6, PMS2, SUMO2, SUMO3, UBE2I.
RPA1 is acted on by [catalysis] LIG3, PPP4C, PPP4R2, XRCC1.
RPA1 is functionally linked, without direction, to [same complex, shared input] ACD, APEX1, AQR, ATM, ATRIP, BARD1, BLM, BRCA1, BRCA2, BRIP1, CCNH, CDC45, CDC6, CDC7, CDK2, CDK7, CENPS, CENPX, CEP164, CHD1L, CHEK1, CLSPN, CUL4A, CUL4B, DBF4, DDB1, DDB2, DMC1, DNA2, DTL, ERCC2, ERCC3, ERCC5, ERCC6, ERCC8, FAAP20, FAAP24, FANCM, FEN1, GTF2H1, GTF2H2, GTF2H3, GTF2H4, GTF2H5, H2AX, H3-4, H4C1, ISY1, KAT5, MAD2L2, MCM10, MCM3, MCM4, MCM5, MCM6, MCM7, MCM8, MNAT1, MRE11, MSH4, MSH5, NPLOC4, ORC1, ORC2, ORC3, ORC4, ORC5, ORC6, PARP1, POLH, POLI, POLK, POLR2A, POLR2B, POLR2C, POLR2D, POLR2E, POLR2F, POLR2G, POLR2H, POLR2I, POLR2J, POLR2K, POLR2L, POT1, PPIE, PRPF19, RAD17, RAD18, RAD50, RAD51, RAD52, RBBP8, RBX1, REV1, REV3L, RFC1, RFC2, RFC3, RFC4, RFC5, RHNO1, RMI1, RMI2, RPA2, SMARCAL1, SPRTN, TCEA1, TERF1, TERF2, TERF2IP, TIMELESS, TINF2, TIPIN, TOP3A, TOPBP1, TRIM25, UBE2B, UBE2L6, UFD1, USP1, USP10, USP43, USP7, UVSSA, VCP, WDR48, WRN, XAB2, XPA, ZNF830.
RPA1 is functionally linked, without direction, to [same complex] MAPK8, NCOA3, RPA3, RPA4, TAF1.
RPA1 is functionally linked, without direction, to [same reaction] TREX2.
RPA1 is functionally linked, without direction, to [shared input] MLH3, POLB, SEM1.
RPA1 is inhibited by (-) [inhibition] RCHY1.